# Lidamidine (INN)
KEGG drug D08126

[Properties]
  Formula: C11H16N4O
  Exact mass: 220.1324
  Mol weight: 220.27

[Efficacy]
  Anesthetic (local), Antidiarrheal

[Targets]
  ADRA2

[Pathways of the targets]
  Neuroactive ligand-receptor interaction (hsa04080)

[Classification]
  Target-based classification of drugs > G Protein-coupled receptors > Rhodopsin family > Adrenaline > ADRA2

[Comment]
  Chemical structure group: DG02870

[Cross-references]
  CAS: 66871-56-5
  PubChem: 96024816
  LigandBox: D08126
  NIKKAJI: J18.997I
